MNXR191652: reaction in the MetaNetX namespace

Reaction: (2S)-3-[(2S)-3,5-dioxo-4-[(2E,4R,6R,8E,10E,12E)-4,6,12-trimethyltetradeca-2,8,10,12-tetraenoyl]pyrrolidin-2-yl]-2-hydroxy-2-methylpropanoate = sch210972
Mass and charge balanced.
Compounds:
- (2S)-3-[(2S)-3,5-dioxo-4-[(2E,4R,6R,8E,10E,12E)-4,6,12-trimethyltetradeca-2,8,10,12-tetraenoyl]pyrrolidin-2-yl]-2-hydroxy-2-methylpropanoate (MNXM1129005; chebi:167907), C25H33NO6, charge -2, SMILES C/C=C(C)/C=C/C=C/C[C@@H](C)C[C@@H](C)/C=C/C(=O)[C-]1C(=O)N[C@@H](C[C@](C)(O)C(=O)[O-])C1=O
- sch210972 (MNXM1370970; metacycM:CPD-18285), C25H33NO6, charge -2, SMILES C/C=C(/C)[C@@H]1C=C[C@@H]2C[C@H](C)C[C@H](C)[C@H]2[C@@H]1/C([O-])=C1/C(=O)N[C@H](C[C@@](C)(O)C(=O)[O-])C1=O
EC numbers: 5.5.1

The same reaction in each source database:
- MetaCyc RXN-16962: Dieckmann product 2 => sch210972
